Pathway figure: DNA damage repair (DDR) system in response to immune checkpoint inhibitor (ICI) therapy
Paper: The role of DNA damage repair (DDR) system in response to immune checkpoint inhibitor (ICI) therapy. Congqi Shi, et al. J Exp Clin Cancer Res. 2022;41:268. PMC9450390, F2
Possible Homo sapiens genes, matched automatically to the figure's text: GSK3B, SSB, STAT1, STAT3, IRF1, HMGB1, TLR4, MYD88, CGAS, MAVS, TBK1, IRF3, CXCL9, CXCL8, IFNG
Possible Mus musculus genes, matched automatically to the figure's text: Gsk3b, Ssb, Stat1, Stat3, Irf1, Hmgb1, Tlr4, Myd88, Cgas, Mavs, Tbk1, Irf3, Cxcl9, Ifng

Caption: The mechanism by which DDR affects PD-L1 expression and TME in tumors. In tumors, the defectiveness or inhibition of the DDR can lead to the accumulation of DNA damage, whereby double-stranded DNA and single-stranded DNA both accumulate in cytoplasm. Cytoplasmic DNA activates the cGAS/STING and RIG-I/MAVS pathways and eventually the type I interferon (IFN) pathway, ultimately recruiting both chemokines and immune cells (such as T cells, NK cells, and DCs). Specifically, STING promotes the phosphorylation and nuclear translocation of type I IFN transcriptional regulatory factors TBK1 and IFN regulator 3 (IRF3), while also activating the NF-κB pathway that interacts with IRF3. RIG-I can be considered an important participant in the immune activation of cancers presenting with genomic instability, as it can be activated via DNA, and combined with the adapter molecule MAV, which then activates IKK and/or TBK1 when stimulated, and finally activates the type I IFN pathway through downstream transcription factors. The activated TIL releases IFNγ, which acts on tumor cells and mediates STAT1/3-dependent PD-L1 upregulation. The ATM/ATR/Chk1 pathway can also induce PD-L1 expression. ATM can directly activate and participate in STING-mediated downstream pathways, and PARPi can promote PD-L1 expression by downregulating GSK3β. The release of the HMGB1 protein from dying tumor cells can bind TLR-4 on the surface of both DCs and macrophages in order to induce INF-β (TRIF) signal transduction, which subsequently activates IRF3 and NF-κB pathways. In addition, TLR4 recruits MyD88 and activates the NF-κB pathway to promote the transcription and secretion of various pro-inflammatory factors. Following this sequence of events, these factors serve to promote DC activation and trigger an immune response. HMGB1 can also upregulate PD-L1 expression in adjacent surviving tumor cells via TLR4/MyD88/TRIF signaling. In addition, ATM inhibitors can inhibit the induction of Tregs by tumor cell-derived small extracellular vesicles (sEV). (ATM: Ataxia telangiectasia mutated protein; ATR: Ataxia telangiectasia and Rad3-related protein; CCL5: C-C motif chemokine ligand 5; cGAMP: Cyclic GMP-AMP; cGAS: Cyclic GMP-AMP synthase; CHK1: Checkpoint kinase 1; CTL: Cytotoxic CD8+ T cell; CXCL10: C-X-C motif chemokine ligand 10; DDR: DNA damage response; DNAM-1: DNAX accessory molecule 1; DSB: Double-strand break; GSK-3β: Glycogen synthase kinase-3β; HMGB1: High mobility group box 1; IFNγ: Interferon-γ; IFNGR: Interferon gamma receptor; IKK: IκB kinase; IRF1: Interferon regulatory factor 1; IRF3: Interferon regulatory factor 3; MAVS: Mitochondrial antiviral signaling protein; MyD88: Myeloid differentiation factor 88; NF-κB: Nuclear factor kappa-B; NKG2D: Natural-killer group 2, member D; NKG2DL: NKG2D ligand; PARP: Poly-ADP-ribose polymerase; PD-1: Programmed cell death protein 1; PD-L1: Programmed death-ligand 1; RIG-I: Retinoic acid-inducible gene I; sEV: Small extracellular vesicles; SSB: Single-strand break; STAT1/3: Signal transducer and activator of transcription 1/3; STING: Stimulator of interferon genes; T1IFN: Type I interferon; TBK1: TANK binding kinase-1; TLR4: Toll-like receptor 4; TNFα: Tumor-necrosis factorα; Tregs: Regulatory T cells; TRIF: TIR-domain-containing adaptor inducing interferon-β)
